austalide F biosynthetic gene cluster (FunBGCs FBGC00536)

Organism: Penicillium arizonense CBS 141311
Core enzymes: NR-PKS, TC (Pyr4), PT (UbiA)

Genes, in cluster order
- astA (PENARI_c010G03298; OGE52610.1; 841 aa, -): cytochrome P450 monooxygenase/hydrolase AstA
- astB (PENARI_c010G02147; OGE52538.1; 295 aa, +): 2OG-Fe(II)-dependent dioxygenase AstB
- astC (PENARI_c010G08037; OGE52253.1; 658 aa, -): FAD-dependent monooxygenase AstC
- astD (PENARI_c010G02251; OGE52521.1; 380 aa, -): methyltransferase AstD
- astE (PENARI_c010G07355; OGE52440.1; 2485 aa, +): polyketide synthase AstE
- astF (PENARI_c010G07889; OGE52317.1; 459 aa, -): FAD-dependent monooxygenase AstF
- astG (PENARI_c010G07427; OGE52357.1; 327 aa, +): UbiA-like prenyltransferase AstG
- astH (PENARI_c010G02081; OGE52342.1; 245 aa, +): terpene cyclase AstH
- astI (PENARI_c010G00532; OGE52386.1; 298 aa, -): 2OG-Fe(II)-dependent dioxygenase AstI
- astJ (PENARI_c010G01937; OGE52373.1; 255 aa, -): short-chain dehydrogenase/reductase AstJ
- astK (PENARI_c010G00061; OGE52414.1; 319 aa, +): 2OG-Fe(II)-dependent dioxygenase AstK
- astL (PENARI_c010G07817; OGE52462.1; 412 aa, +): methyltransferase AstL

References: PMID 36633279, doi:10.1098/rstb.2022.0037